Ushbp1 (MGI:MGI:1922920)
Organism: Mus musculus
Type: Gene Ontology causal activity model

Annotated activities:
- Ushbp1 has PDZ domain binding [sequence orthology: GO_REF:0000008]
- Ushbp1 has no recorded biological process [no data found: GO_REF:0000015]
Other statements:
- Ushbp1 has no recorded location [no data found: GO_REF:0000015]